acetate(out) + 2 Na(+)(out) = acetate(in) + 2 Na(+)(in)
Rhea reaction RHEA:72947

Participants:
- acetate (outside): CHEBI:30089; formula C2H3O2, charge -1; SMILES CC(=O)[O-]
- 2 x Na(+) [sodium(1+)] (outside): CHEBI:29101; formula Na, charge 1; SMILES [Na+]
- acetate (inside): CHEBI:30089; formula C2H3O2, charge -1; SMILES CC(=O)[O-]
- 2 x Na(+) [sodium(1+)] (inside): CHEBI:29101; formula Na, charge 1; SMILES [Na+]
Reaction SMILES (left to right): CC(=O)[O-].[Na+].[Na+]>>CC(=O)[O-].[Na+].[Na+]
Status: approved, transport across a membrane, chemically balanced.

Enzymes curated in Swiss-Prot (5 proteins, 5 organisms):
- Homo sapiens (Human): SLC5A8, Sodium-coupled monocarboxylate transporter 1 (Q8N695; experimental; PMID:14966140, PMID:15090606)
- Mus musculus (Mouse): Slc5a8, Sodium-coupled monocarboxylate transporter 1 (Q8BYF6; experimental; PMID:15322102)
- Danio rerio (Zebrafish) (Brachydanio rerio): slc5a8, Sodium-coupled monocarboxylate transporter 1 (Q3ZMH1; by similarity)
- Xenopus laevis (African clawed frog): slc5a8, Sodium-coupled monocarboxylate transporter 1 (Q7SYH5; by similarity)
- Xenopus tropicalis (Western clawed frog) (Silurana tropicalis): slc5a8, Sodium-coupled monocarboxylate transporter 1 (Q5BL81; by similarity)

Literature: PMID:14966140, PMID:15322102
